Lactylation
Advances and Deep Insights Into Lactylation: Essential Roles in Cellular Regulation and Disease Association. Tong Pan, et al. J Cell Mol Med. 2025 Sep;29(18). PMC12454208, F1

Mechanism of lactylation. Two mechanisms of lactylation: L‐lactyl‐CoA pathway and D‐lactoylglutathione pathway. Although taking different paths, both are side routes of the glycolytic pathway. In the thoughts of Zhang D, L‐lactyl‐CoA is the direct substrate and the ‘writer’ is P300/CBP. But recent research has identified more ‘writers’, including GCN5 (KAT2), TIP60 (KAT6), HBO1(KAT7), KAT8 and AARS. In the thoughts of Gaffney, the LGSH is the direct substrate and the reaction is non‐enzymatic. The ‘eraser’ for both pathways are HDAC1‐3 and SIRT1‐3

Text mining of the figure suggests these Homo sapiens genes: GLO1, HDAC3, HDAC2, HDAC1, SIRT3, SIRT2, SIRT1, KAT7, AARS2, ACSS2, LDHA, LDHB
Text mining of the figure suggests these Mus musculus genes: Glo1, oh, Och, su, Hc, Hdac3, Hdac2, Hdac1, Sirt3, Sirt2, Sirt1, Kat7, Aars2, Acss2, Ldha, Ldhb
